bicalutamide
Rattus norvegicus, Comparative Toxicogenomics Database, MeSH C053541

Bicalutamide results in decreased expression of protein:
- Cubn, Pfkm, Pklr, Slc2a1 (PMID 35151640)

Bicalutamide results in increased expression of protein:
- Hif1a, Hk2, Ldha, Slc2a1 (PMID 35151640)

Bicalutamide results in increased expression of mRNA:
- Igfbp2, Igfbp3, Igfbp4, Igfbp5 (PMID 10604720)

Interactions in context:
- bicalutamide binds to and results in decreased activity of AR protein (PMID 20032058)
- bicalutamide inhibits the reaction [[Testosterone binds to AR protein] inhibits the reaction [Dexamethasone results in increased expression of DDIT4 mRNA]] (PMID 20032058)
- bicalutamide promotes the reaction [[Streptozocin co-treated with Dietary Fats] results in decreased expression of CUBN protein] (PMID 35151640)
- bicalutamide inhibits the reaction [Androstenedione results in increased expression of CYP11A1 protein] (PMID 21273442)
- bicalutamide inhibits the reaction [Testosterone results in increased expression of CYP11A1 protein] (PMID 21273442)
- bicalutamide inhibits the reaction [Androstenedione results in increased expression of CYP19A1 protein] (PMID 21273442)
- bicalutamide inhibits the reaction [Testosterone results in increased expression of CYP19A1 protein] (PMID 21273442)
- bicalutamide promotes the reaction [[Streptozocin co-treated with Dietary Fats] results in increased expression of HIF1A protein] (PMID 35151640)
- bicalutamide promotes the reaction [[Streptozocin co-treated with Dietary Fats] results in decreased expression of SLC2A1 protein] (PMID 35151640)

Effects on cell and tissue processes:
- bicalutamide affects ATP metabolic process, in Mesangial Cells, Cell Line, Mitochondria (PMID 35151640)
- [bicalutamide affects ATP metabolic process] which results in decreased abundance of Adenosine Triphosphate, in Mesangial Cells, Cell Line, Mitochondria (PMID 35151640)
- bicalutamide affects canonical glycolysis, in Mesangial Cells, Cell Line (PMID 35151640)
- [bicalutamide affects canonical glycolysis] which results in decreased abundance of Adenosine Triphosphate, in Mesangial Cells, Cell Line (PMID 35151640)
- bicalutamide results in decreased cellular respiration, in Mesangial Cells, Cell Line (PMID 35151640)
- bicalutamide affects glucose import, in Mesangial Cells, Cell Line (PMID 35151640)
- [bicalutamide affects glucose import] which results in decreased import of Glucose, in Mesangial Cells, Cell Line (PMID 35151640)
- bicalutamide affects lactic acid secretion, in Mesangial Cells, Cell Line, Extracellular Fluid (PMID 35151640)
- [bicalutamide affects lactic acid secretion] which results in increased secretion of Lactic Acid, in Mesangial Cells, Cell Line, Extracellular Fluid (PMID 35151640)
